Reaction: 1,2-Diacyl-sn-glycerol(22:6(4Z,7Z,10Z,13Z,16Z,19Z)/20:5(5Z,8Z,11Z,14Z,17Z)) + Phosphatidylethanolamine(16:1(9Z)/20:4(5Z,8Z,11Z,14Z)) = Triacylglycerol (22:6(4Z,7Z,10Z,13Z,16Z,19Z)/20:5(5Z,8Z,11Z,14Z,17Z)/20:4(5Z,8Z,11Z,14Z)) + a 1-acyl-sn-glycero-3-phosphoethanolamine (n-C16:1)
Not balanced or not checked.

The same reaction in each source database:
- BiGG: 1-Acyl-sn-glycero-3-phosphoethanolamine (n-C16:1) + Triacylglycerol (22:6(4Z,7Z,10Z,13Z,16Z,19Z)/20:5(5Z,8Z,11Z,14Z,17Z)/20:4(5Z,8Z,11Z,14Z)) = 1,2-Diacyl-sn-glycerol(22:6(4Z,7Z,10Z,13Z,16Z,19Z)/20:5(5Z,8Z,11Z,14Z,17Z)) + Phosphatidylethanolamine(16:1(9Z)/20:4(5Z,8Z,11Z,14Z))

Names: Phospholipid: diacylglycerol acyltransferase (22:6(4Z,7Z,10Z,13Z,16Z,19Z)/20:5(5Z,8Z,11Z,14Z,17Z)/20:4(5Z,8Z,11Z,14Z))

Source identifiers: BiGG PLDAGAT_DHA_EPA_ARA_PE_11_c
MetaNetX MNXR161061
